Cadmium Chloride
Micropterus salmoides, Comparative Toxicogenomics Database, MeSH D019256

Cadmium Chloride results in decreased expression of mRNA:
- ALDH3A2, C1QBP, CYP3A4, DDB2, ESR2, IGBP1, LDHA, LDHB, MYBBP1A, NSDHL, POLE2, POLR1C, POLR2D, PPARG, SAP30BP, SET, SRD5A1, TAF9, TBP (PMID 24794047)
- ADH5, RPL13A, RPL24, RPS19 (PMID 20589742)

Cadmium Chloride results in increased expression of mRNA:
- AKR1B1, ALDOA, C8B, CAT, CFB, DNAJB12, DNAJC7, HSD17B4, IGF1, SORD, STAR, UGP2 (PMID 24794047)
- GNRH2 (PMID 19781795)
- NXF1 (PMID 20589742)
